Organism: Deinococcus deserti (strain DSM 17065 / CIP 109153 / LMG 22923 / VCD115)

Sub-pathway: AMP from ADP
Step 1 of 1: Adenylate kinase, gene adk (Deide_18740), UniProt C1CXE5, EC 2.7.4.3
  AMP + ATP = 2 ADP [RHEA:12973]
  Location: Cytoplasm
  Evidence for the pathway: by sequence model

Pathway: AMP biosynthesis via salvage pathway (purine metabolism) in Deinococcus deserti (strain DSM 17065 / CIP 109153 / LMG 22923 / VCD115).
